MSR1: pathway-derived functional interactions
Reactome functional interaction network. Organism: Homo sapiens.

- MSR1 is acted on by [expression control] CEBPA, ETS1, ETS2, FOS, SPI1.
- MSR1 is functionally linked, without direction, to [same complex, shared input] APOA1, APOB, APOE, CALR, COL1A1, COL1A2, COL3A1, COL4A1, COL4A2, HSP90B1.